Type: synthetic organic

Targets:
GABAB1 [Gabbr1] (antagonist; pKd 9.0; rat; PMID 9069281)
GABAB receptor [Gabbr1|Gabbr2|Kctd8|Kctd12|Kctd16] (antagonist; pKd 9.0; rat; PMID 9069281)

Ligand: [125I]CGP71872